Subunit: SREBF1
Organism: Homo sapiens

Complexes listed under this subunit:
1. SREBF1 x4 [PDB; PDB:1am9]
2. SREBP-SCAP transcription regulator complex, SREBF1 variant: SREBF1 x4, SCAP x4 [ComplexPortal; PMID 32432943, 28841344, 14755292]